Pathway figure: Decreased UDP-GlcNAc levels abrogate proliferation control in EMeg32-deficient cells
Paper: Decreased UDP-GlcNAc levels abrogate proliferation control in EMeg32-deficient cells. Guido Boehmelt, et al. EMBO J. 2000 Oct 2;19(19):5092-5104. PMC302091, F6a

Caption: Fig. 6. Decrease and replenishment of UDP-GlcNAc levels in EMeg32–/– cells. (A) Scheme depicting the synthesis of nucleotide sugars (boxed) with the pathway relevant for EMeg32 activity in bold. Main routes for further use of UDP-GlcNAc are indicated. Doubleheaded arrows represent several enzymatic steps not depicted in detail. Adapted from . (B) EMeg32+/– (dashed line) or EMeg32–/– (solid line) EBs were labeled for 90 min with [3H]GlcN and analyzed by HPLC. Positions of GlcN-6P, GlcNAc-6P and UDP-GlcNAc standards are marked by arrows. (C) HPLC elution profile at A254 nm. Cells used were C3a+/–, 56IIa–/– or 56IIa–/– MEFs supplemented with 10 mM GlcNAc for 24 h (–/– GlcNAc). Arrows indicate elution positions of UDP-GlcNAc and UDP-Gal; the peak between is UDP-GalNAc. (D) Titration of GlcNAc into the culture medium for 24 h and determination of UDP-HexNAc:UDP-Hex ratio by HPLC at A254 nm. EMeg32–/– MEFs (56IIa, open square; 22a, open circle); +/– MEFs (C3a, filled triangle). 56IIa or 22a MEFs re-expressing EMeg32 (filled square or circle, respectively) were also analyzed. The UDP-Hex levels remained unchanged.
